Reaction: reduced [NADPH--hemoprotein reductase] + benzoate + O2 = oxidized [NADPH--hemoprotein reductase] + 4-hydroxybenzoate + H2O
Not balanced or not checked.
Compounds:
- reduced [NADPH--hemoprotein reductase] (MNXM1090405; rheaG:11964)
- benzoate (MNXM217; chebi:16150), C7H5O2, charge -1, SMILES O=C([O-])C1=CC=CC=C1
- O2 (MNXM735438; chebi:15379), O2, charge 0, SMILES O=O
- oxidized [NADPH--hemoprotein reductase] (MNXM1090406; rheaG:11965)
- 4-hydroxybenzoate (MNXM164; chebi:17879), C7H5O3, charge -1, SMILES O=C([O-])C1=CC=C(O)C=C1
- H2O (WATER; mnx:WATER), H2O, charge 0, SMILES [H]O[H]

The same reaction in each source database:
- Rhea: benzoate + reduced [NADPH--hemoprotein reductase] + O2 = 4-hydroxybenzoate + oxidized [NADPH--hemoprotein reductase] + H2O + H(+)

Names: benzoate 4-monooxygenase
EC numbers: 1.14.14.92 (benzoate 4-monooxygenase)
Source identifiers: Rhea 18033
MetaNetX MNXR165922
